Organism: Mycobacterium bovis (strain BCG / Tokyo 172 / ATCC 35737 / TMC 1019)

Sub-pathway: pyridoxal 5'-phosphate from pyridoxamine 5'-phosphate
Step 1 of 1: Pyridoxine/pyridoxamine 5'-phosphate oxidase, gene pdxH (JTY_2626), UniProt C1AF78, EC 1.4.3.5
  pyridoxamine 5'-phosphate + O2 + H2O = pyridoxal 5'-phosphate + H2O2 + NH4(+) [RHEA:15817]
  pyridoxine 5'-phosphate + O2 = pyridoxal 5'-phosphate + H2O2 [RHEA:15149]
  Cofactors: FMN
  Function: Catalyzes the oxidation of either pyridoxine 5'-phosphate (PNP) or pyridoxamine 5'-phosphate (PMP) into pyridoxal 5'-phosphate (PLP).
  Evidence for the pathway: by sequence model

Sub-pathway: pyridoxal 5'-phosphate from pyridoxine 5'-phosphate
Step 1 of 1: Pyridoxine/pyridoxamine 5'-phosphate oxidase, gene pdxH (JTY_2626), UniProt C1AF78, EC 1.4.3.5
  pyridoxamine 5'-phosphate + O2 + H2O = pyridoxal 5'-phosphate + H2O2 + NH4(+) [RHEA:15817]
  pyridoxine 5'-phosphate + O2 = pyridoxal 5'-phosphate + H2O2 [RHEA:15149]
  Cofactors: FMN
  Evidence for the pathway: by sequence model

Pathway: pyridoxal 5'-phosphate salvage (cofactor metabolism) in Mycobacterium bovis (strain BCG / Tokyo 172 / ATCC 35737 / TMC 1019).
